Organism: Homo sapiens
Category: Signaling

Proteins
5'-nucleotidase (NT5E, P21589); Ras-related C3 botulinum toxin substrate 1 (RAC1, P63000)

Compounds and other labels in the diagram
 (2Z)-2-aminobut-2-enoate; 1,2-Diacyl-sn-glycerol; 1-Methylhistidine;  2-(2-methylpyridin-3-yl)ethanol;  2-C-Methyl-D-erythritol-2,4-cyclodiphosphate; DNA-directed RNA polymerase omega protein; Guanosine triphosphate; Uric acid

Pathway: chebulagic acid Metabolism 1581839290 (PW123807)